Reaction: diphosphate (MNXM11) + H(+) (MNXM1) + AMP (MNXM728294) + 3-pentenoyl-CoA (MNXM818745) = ATP (MNXM3) + CoA (MNXM727276) + trans-pent-3-enoic acid (MNXM736717)
Mass and charge balanced.
Compounds:
- diphosphate (MNXM11; chebi:33019), HO7P2, charge -3, SMILES [H]OP(=O)([O-])OP(=O)([O-])[O-]
- H(+) (MNXM1; mnx:PROTON), H, charge 1, SMILES [H+]
- AMP (MNXM728294; chebi:456215), C10H12N5O7P, charge -2, SMILES NC1=NC=NC2=C1N=CN2[C@@H]1O[C@H](COP(=O)([O-])[O-])[C@@H](O)[C@H]1O
- 3-pentenoyl-CoA (MNXM818745; metacycM:CPD-20684), C26H38N7O17P3S, charge -4, SMILES C/C=C/CC(=O)SCCNC(=O)CCNC(=O)[C@H](O)C(C)(C)COP(=O)([O-])OP(=O)([O-])OC[C@H]1O[C@@H](N2C=NC3=C2N=CN=C3N)[C@H](O)[C@@H]1OP(=O)([O-])[O-]
- ATP (MNXM3; chebi:30616), C10H12N5O13P3, charge -4, SMILES NC1=NC=NC2=C1N=CN2[C@@H]1O[C@H](COP(=O)([O-])OP(=O)([O-])OP(=O)([O-])[O-])[C@@H](O)[C@H]1O
- CoA (MNXM727276; chebi:57287), C21H32N7O16P3S, charge -4, SMILES CC(C)(COP(=O)([O-])OP(=O)([O-])OC[C@H]1O[C@@H](N2C=NC3=C2N=CN=C3N)[C@H](O)[C@@H]1OP(=O)([O-])[O-])[C@@H](O)C(=O)NCCC(=O)NCCS
- trans-pent-3-enoic acid (MNXM736717; chebi:38370), C5H8O2, charge 0, SMILES C/C=C/CC(=O)O

The same reaction in each source database:
- MetaCyc: (3E)-pent-3-enoate + coenzyme A + ATP => 3-pentenoyl-CoA + AMP + diphosphate
- ModelSEED: ATP + CoA + (3E)-3-pentenoate = PPi + AMP + H+ + 3-pentenoyl-CoA

Names: medium-chain acyl-CoA ligase
EC numbers: 6.2.1.2 (medium-chain acyl-CoA ligase)
Source identifiers: MetaCyc RXN-19195, ModelSEED rxn44303
MetaNetX MNXR185653
